OSTF1 (Homo sapiens): relations recorded in PhosphoSitePlus

OSTF1 has its phosphorylation controlled by RPS6KA1 [PMID 17287340, 18088087, 18452278, 18669648, 19413330, 20058876 and 13 more].